Data on one enzyme class from the literature (BRENDA) (part 3 of 3)
Reaction: acetyl-CoA + phosphate = CoA + acetyl phosphate

Yoshida, Y.; Sato, M.; Nonaka, T.; Hasegawa, Y.; Kezuka, Y. Characterization of the phosphotransacetylase-acetate kinase pathway for ATP production in Porphyromonas gingivalis (2019), J. Oral Microbiol., 11, 1588086 .
Organisms: Porphyromonas gingivalis, Porphyromonas gingivalis ATCC 33277
Substrates and products: acetyl-CoA + carnitine -> CoA + O-acetylcarnitine [Porphyromonas gingivalis, Porphyromonas gingivalis ATCC 33277]
KM: 0.0638 mM for acetyl-CoA (pH 9.0, 37°C) [Porphyromonas gingivalis]
kcat: 1487 s-1 for acetyl-CoA (pH 9.0, 37°C) [Porphyromonas gingivalis]
Function: physiological function (the phosphotransacetylase Pta and acetate kinase Ack genes are tandemly located in the genome, and are cotranscribed as an operon. Inactivation of Pta or Ack by homologous recombination is successful only when the inactivated gene is expressed in trans) [Porphyromonas gingivalis]
Variants: D309A (complete loss of activity, mutation does not affect the dimerization) [Porphyromonas gingivalis]; D318A (complete loss of activity, mutant displays a broad biphasic pattern in gel filtration) [Porphyromonas gingivalis]; R135A (21% decrease in specific activity, mutation does not affect the dimerization) [Porphyromonas gingivalis]; R312A (complete loss of activity, mutation does not affect the dimerization) [Porphyromonas gingivalis]; R89A (58% decrease in specific activity, mutation does not affect the dimerization) [Porphyromonas gingivalis]; S311A (complete loss of activity, mutation does not affect the dimerization) [Porphyromonas gingivalis]
Subunits: homodimer (2 * 35800, SDS-PAGE and calculated from sequence) [Porphyromonas gingivalis]
Molecular weight: 80500 Da (gel filtration) [Porphyromonas gingivalis]
pH optimum: 9 [Porphyromonas gingivalis]
Crystal structure: to 2.04 A resolution. An acetyl-CoA molecule binds to each subunit of the dimer [Porphyromonas gingivalis]
Cloning: expression in Escherichia coli [Porphyromonas gingivalis]

Yang, X.; Sun, W.; Shen, H.; Zhang, S.; Jiao, X.; Zhao, Z. Expression of phosphotransacetylase in Rhodosporidium toruloides leading to improved cell growth and lipid production (2018), RSC Adv., 8, 24673-24678 .
Organisms: Bacillus subtilis
Application: synthesis (overexpression of phosphotransacetylase in the yeast Rhodosporidium toruloides for enhanced cell growth and lipid production. Compared with the parental strain, the engineered strain shows significant improvement in glucose consumption, cell growth and lipid accumulation when cultivated under nitrogen limited conditions in an Erlenmeyer flask as well as a stirred tank bioreactor. The phosphotransacetylase enzyme has little direct effects on the enzymes of fatty acid biosynthetic pathway, but might facilitate the fatty acid precursor acetyl-CoA supply)

Enzyme: EC 2.3.1.8: phosphate acetyltransferase.
Yoshida 2019, Protein: PGN_1179 (B2RK03) [Porphyromonas gingivalis, Porphyromonas gingivalis ATCC 33277]
Yoshida 2019, Names used: PGN_1179 [Porphyromonas gingivalis]; PTA [Porphyromonas gingivalis]